One subsystem of iIS312_Trypomastigote, a genome-scale metabolic model of Trypanosoma cruzi Dm28c: 10 reactions and 5 genes.

1. Nh4 Dissociation
   Ammonium <=> H+ + Ammonia  (peroxisome/glyoxysome)

2. Ammomnium proton dissociation
   H+ + Ammonia <=> Ammonium  (cytosol)

3. Tryparedoxin peroxidase
   Hydrogen peroxide + Reduced trypanothione <=> 2 H2O + Oxidized trypanothione  (peroxisome/glyoxysome)
   Genes: TCDM_10705

4. Tryparedoxin peroxidase
   Hydrogen peroxide + Reduced trypanothione <=> 2 H2O + Oxidized trypanothione  (mitochondria)
   Genes: TCDM_10705

5. HCO3 equilibration reaction, EC 4.2.1.1
   CO2 + H2O => H+ + Bicarbonate  (mitochondria)
   Genes: TCDM_04595 Closed in the default model.

6. Glutathionylspermidine synthetase, EC 6.3.1.8, 6.3.1.9
   ATP C10H12N5O13P3 + Reduced glutathione + Spermidine => ADP C10H12N5O10P2 + Glutathionylspermidine + H+ + Phosphate  (cytosol)
   Genes: TCDM_08300 Closed in the default model.

7. Trypanothione synthetase
   ATP C10H12N5O13P3 + Reduced glutathione + Glutathionylspermidine <=> ADP C10H12N5O10P2 + Phosphate + Reduced trypanothione  (cytosol)
   Genes: TCDM_02914 or TCDM_08339

8. Tryparedoxin peroxidase
   Hydrogen peroxide + Reduced trypanothione <=> 2 H2O + Oxidized trypanothione  (cytosol)
   Genes: TCDM_10705

9. Acyldihydroxyacetonephosphate reductase (L. major)
   0.01 Glycerone phosphate L major + H+ + NADPH => 0.01 1 Acyl sn glycerol 3 phosphate L major + NADP+  (peroxisome/glyoxysome)

10. Mannan synthesis
   GDP D mannose => GDP + H+ + Mannan  (cytosol)

Genes: TCDM_10705, TCDM_04595, TCDM_02914, TCDM_08339, TCDM_08300

Subsystem: *Other